RHEA:25698: N,N-dihydroxy-L-hexahomomethionine + H(+) = (E)-9-(methylsulfanyl)nonanal oxime + CO2 + H2O

Left side:
- N,N-dihydroxy-L-hexahomomethionine [N,N-dihydroxy-L-hexahomomethioninate]: CHEBI:134673; formula C11H22NO4S, charge -1; SMILES CSCCCCCCCC[C@@H](C(=O)[O-])N(O)O
- H(+) [hydron]: CHEBI:15378; formula H, charge 1; SMILES [H+]
Right side:
- (E)-9-(methylsulfanyl)nonanal oxime: CHEBI:134685; formula C10H21NOS, charge 0; SMILES CSCCCCCCCC/C=N/O
- CO2 [carbon dioxide]: CHEBI:16526; formula CO2, charge 0; SMILES O=C=O
- H2O [water]: CHEBI:15377; formula H2O, charge 0; SMILES O
Reaction SMILES (left to right): CSCCCCCCCC[C@@H](C(=O)[O-])N(O)O.[H+]>>CSCCCCCCCC/C=N/O.O=C=O.[H]O[H]
Status: approved, chemically balanced.
Cross-references: MetaCyc RXN-12991
Comment: RHEA:25698 part of RHEA:33295
Specific form of: an L-N,N-dihydroxypolyhomomethionine + H(+) = an (E)-omega-(methylsulfanyl)-alkanal oxime + CO2 + H2O (RHEA:51980)

Literature: PMID:12609033, PMID:11133994
